Pathway figure: Summary of the effects of MPP+ and rotenone exposure on IL4-induced immune response on primary glial cell cultures
Paper: Parkinsonian neurotoxicants impair the anti-inflammatory response induced by IL4 in glial cells: involvement of the CD200-CD200R1 ligand-receptor pair. Neus Rabaneda-Lombarte, et al. Sci Rep. 2020;10:10650. PMC7326927, F10
Automatic matches of the figure's words to Homo sapiens gene names (unchecked): IL4, CD200R1, IL4R, CD200, HIF1A, PFKP

Caption: Summary of the effects of MPP+ and rotenone exposure on IL4-induced immune response on primary glial cell cultures. Immunometabolism refers to the close relationship existing between immune response and cell metabolism and the hypothesis that metabolic reprogramming is behind the development of a proper immune response by glial cells. IL4 treatment induces the expression of anti-inflammatory markers and CD200R1, and the stimulation of the CD200R1 immune receptor in microglial cells may play a role in the former by a still underexplored mechanism (right side of the figure, green and orange arrows). MPP+ and rotenone are inhibitors of the mitochondrial respiratory chain and consequently impair oxidative phosphorylation, which is associated to changes in the expression of genes encoding proteins involved in the control of glial cell metabolism in both microglial (µG) and mixed glial (MG) cultures (left side of the figure, red arrows). The inhibition of oxidative phosphorylation by the neurotoxicants stimulates aerobic glycolysis (associated to lactate production) and the pentose phosphate pathway in mixed glial cultures, while fatty acid oxidation and not the pentose phosphate pathway is stimulated in microglial cell cultures. This impairment may be responsible for the inhibition of the expression of anti-inflammatory markers observed in mixed glial cultures and, to a lesser extent, in microglial cultures after MPP+ and rotenone treatment. CARKL sedoheptulokinase; GLUT1 glucose transporter 1; HIF1α hypoxia-inducible factor 1, alpha subunit; PFKP phosphofructokinase, platelet; PGC1β peroxisome proliferator-activated receptor gamma coactivator 1, beta.
